Kinetic measurements of one enzymatic reaction
Escherichia coli: transketolase (EC 2.2.1.1).
  forward direction; rate law Michaelis-Menten; recombinant; pH 8.5, 30 °C; Km(D-Ribose) 1.4 M, Vmax 0.0004167 katal g^-1

Reaction: D-Xylulose 5-phosphate + D-Ribose <-> D-Glyceraldehyde 3-phosphate + D-Sedoheptulose (SABIO-RK)
MetaNetX Reaction: MNXR129793